# A-Raf proto-oncogene, serine/threonine kinase
Class: enzyme
Family: RAF family
Genes: human ARAF; mouse Araf; rat Araf

Ligands:
1. LY3009120 (inhibitor, inhibition; pIC50 7.4; human; PMID 26343583)
2. exarafenib (inhibitor, inhibition; pIC50 8.6; human)
3. lifirafenib (inhibitor, inhibition; pIC50 8.2; human; PMID 26208524)